Malonyl-CoA biosynthesis in Cryptosporiopsis sp. (strain 8999)

Class: Lipid metabolism

Sub-pathway: malonyl-CoA from acetyl-CoA
Step 1 of 1: Acetyl-CoA carboxylase dmxL1, gene dmxL1, UniProt A0A4P8DJE6, EC 6.4.1.2, 6.3.4.14
  hydrogencarbonate + acetyl-CoA + ATP = malonyl-CoA + ADP + phosphate + H(+) [RHEA:11308]
  N(6)-biotinyl-L-lysyl-[protein] + hydrogencarbonate + ATP = N(6)-carboxybiotinyl-L-lysyl-[protein] + ADP + phosphate + H(+) [RHEA:13501]
  Cofactors: biotin, Mg(2+), Mn(2+)
  Evidence for the pathway: curator inference
